# GID E3 ubiquitin ligase complex, RMND5A-RANBP9 variant
Organism: Homo sapiens
Complex Portal accession: CPX-876
Also called: C-terminal to LisH complex; CTLH complex; Glucose-induced degradation deficient complex

E3 ubiquitin ligase complex that triggers polyubiquitylation and subsequent proteasomal degradation of selected substrates. The complex functions as a specific N-recognin of the Pro/N-degron pathway, binding substrates with N-terminal proline residues.

Properties: A scaffold formed by RanBP9-GID8-ARMC8 binds the Gid2/RMND5A and Gid9/MAEA RING heterodimer, and the GID4 substrate receptor. WDR26 has the ability to stimulate oligomeric complex formation. The RING domain heterodimer binds the E2 enzyme UBE2H (P62256) and stimulates E2-catalyzed ubiquitin transfer to a recruited substrate. Tetrameric MKLN1 directly binds to RanBP9-GID8.

Gene Ontology: GID complex (GO:0034657); ubiquitin binding (GO:0043130); proteasome-mediated ubiquitin-dependent protein catabolic process (GO:0043161); ubiquitin protein ligase activity (GO:0061630)

Components:
1. YPEL5 (Protein yippee-like 5, UniProt P62699)
2. MAEA (E3 ubiquitin-protein transferase MAEA, UniProt Q7L5Y9)
3. ARMC8 (Armadillo repeat-containing protein 8, UniProt Q8IUR7), 1 copy
4. GID4 (Glucose-induced degradation protein 4 homolog, UniProt Q8IVV7), 1 copy
5. RANBP9 (Ran-binding protein 9, UniProt Q96S59), 1 copy
6. WDR26 (WD repeat-containing protein 26, UniProt Q9H7D7)
7. RMND5A (E3 ubiquitin-protein transferase RMND5A, UniProt Q9H871)
8. GID8 (Glucose-induced degradation protein 8 homolog, UniProt Q9NWU2), 1 copy
9. MKLN1 (Muskelin, UniProt Q9UL63)

PDB structures: 7NSC
EMDB maps: EMD-12564, EMD-12537, EMD-12545, EMD-12542, EMD-12547
Evidence: biological system reconstruction evidence based on inference from background scientific knowledge used in manual assertion (ECO:0005547)
References: PMID 33905682, PMID 35682545